WRN (Werner syndrome, RecQ helicase-like)
Signalling relations curated in SPIKE. Organism: Homo sapiens.

Member of: RecQ-like helicases (family); WRN-LIGASE III (complex); WRN-LIG3 (complex)
Upstream: ABL1 inhibits (-) WRN by phosphorylation [Colicelli 2010, PMID 20841568] [Cheng 2003, PMID 12944467]
Upstream: ATM regulates (effect not stated) WRN by phosphorylation [Pichierri 2003, PMID 12629512] [Matsuoka 2007, PMID 17525332]
Upstream: dsDNA activates (+) the regulation of NEIL1 by WRN by mrna stability, acting on WRN [Popuri 2010, PMID 20346739]
Upstream: CREBBP activates (+) WRN by acetylation [Li 2010, PMID 20428248]
Upstream: EP300 activates (+) WRN by acetylation [Li 2010, PMID 20428248]
Upstream: SIRT1 inhibits (-) WRN by deacetylation [Li 2010, PMID 20428248]
Upstream: TERF2 activates (+) WRN by physical interaction [Bradshaw 2005, PMID 15665826]
Upstream: Ku heterodimer (Ku-70-ku-80) activates (+) WRN by physical interaction [Yang 2003, PMID 12919958] [Karmakar 2002, PMID 12177300]
Upstream: PRKDC regulates (effect not stated) WRN by phosphorylation [Shrivastav 2008, PMID 18157161]
Upstream: DSB activates (+) WRN by physical interaction [Lan 2005, PMID 16141234]
Upstream: DHX9 activates (+) WRN. In Vitro [Chakraborty 2010, PMID 20385589]
Downstream: WRN activates (+) NEIL1 by physical interaction [Das 2007, PMID 17611195] [Popuri 2010, PMID 20346739]
Downstream: WRN activates (+) RAD52 by physical interaction [Yang 2003, PMID 12919958]
Downstream: WRN regulates (effect not stated) DSB by physical interaction [Lan 2005, PMID 16141234]
Downstream: WRN activates (+) FEN1 by physical interaction [Sharma 2005, PMID 16326861]
Downstream: WRN activates (+) DNA Polymerase delta tetramer by physical interaction, acting on POLD4 [Kamath-Loeb 2000, PMID 10781066]
Interacts with: DBP [PMID 15140983]; SLC4A1 [PMID 12750383]; TBPL1 [PMID 12181313]; TERF2 (Y2H) [PMID 12181313, 17145710]; H2AX [PMID 15733840]; TRIB2 (IP) [PMID 16713569]; UBE2I (Y2H) [PMID 10806190]; CDKN2A (IP) [PMID 15355988]; UBC [PMID 18588880]; BLM (Y2H) [PMID 11919194, 17145710]; POLD2 (Y2H) [PMID 11027336, 19969545]; FEN1 (Y2H) [PMID 10893179, 11598021, 17145710]; VCP (Y2H) [PMID 15037256, 17145710]; WRN [PMID 10783163]; WRN [PMID 10783163]; XRCC5 (Y2H) [PMID 14734561, 17145710]; XRCC6 (IP) [PMID 12177300, 14734561, 16713569]; RPA1 (Y2H) [PMID 10373438, 14734561, 17145710]; PARP1 (Y2H) [PMID 14734561, 17145710]; TP53 (IP) [PMID 12080066, 16713569]; RAD52 (Y2H) [PMID 12750383, 17145710]; WRNIP1 (CHIP) [PMID 11301316]; PCNA (IP) [PMID 10893179, 12633936, 12750383, 16713569]; POLR1C (IP) [PMID 11971179]; NLRP2 (IP) [PMID 15733840]